Pathway figure: Plant metabolites regulate macrophage polarization to treat RA through multi-target, multi-pathway mechanisms
Paper: Modulating M1/M2 macrophage polarization with plant metabolites: a therapeutic strategy for rheumatoid arthritis. Yuanyuan Yang, et al. Front Pharmacol. 2025;16(NA). PMC12575333, F4
Automatic matches of the figure's words to Homo sapiens gene names (unchecked): H1-0, H1-1, H1-2, H1-3, H1-4, H1-5, H1-6, H1-7, H1-8, H1-10, H2AB1, H2AJ, H2AZ2, H2AX, MACROH2A1, MACROH2A2, H2AZ1, H2AC1, H2AC6, H2AC7, H2AC12, H2AC14, H2AC21, H2AC20, H2AC25, H2BC1, H2BC3, H2BC5, H2BC9, H2BC11, H2BC12, H2BC13, H2BC14, H2BC15, H2BC17, H2BC18, H2BC19P, H2BC20P, H2BC21, H2BC26, H2BC12L, H2BW2, H2BW1, H3-4, H3-5, H4C7, HMOX1, GABPA, NFE2L2, TLR1, TLR2, TLR3, TLR4, TLR5, TLR6, TLR7, TLR8, TLR9, TLR10, ADM, YME1L1, PRKAA1, PRKAA2, PRKAB1, PRKAB2, PRKAG1, PRKAG2, PRKAG3, NFKB1, NLRP3, MAPK1, MAPK3, MAPK11, MAPK12, MAPK13, MAPK14, MAPK8, MAPK9, MAPK10, STAT6

Caption: Plant metabolites regulate macrophage polarization to treat RA through multi-target, multi-pathway mechanisms. Abbreviations: Plant metabolites with defined biological activity influence M1 and M2 macrophage polarization by modulating key signaling pathways and epigenetic modifications. Excessive M1 polarization leads to the final pathological changes in RA, whereas M2 polarization can reverse or suppress RA joint pathology and promote its treatment
